Regulon: MetR regulon
Organism: Shewanella frigidimarina NCIMB 400
Source: RegPrecise 3
Regulator type: Transcription factor
Regulation mode: activator (repressor)
Size: 4 genes in 3 operons
Method: comparative genomics reconstruction; positions are relative to the first gene's start codon
Biological process: Methionine biosynthesis
Effector: Homocysteine
Regulator family: LysR
Regulator locus tag: Sfri_0826
Regulog: MetR - Shewanellaceae

Regulated operons:
Operon glyA
  Site: ATGTGCTGAACTCAA at -212 (score 3.7)
  glyA (Sfri_1033): Serine hydroxymethyltransferase (EC 2.1.2.1)
Operon metR
  Sites: TCGAATTGATTTCAT at -48 (score 4.6); TTGAGCAAGATTCAT at -26 (score 4.3)
  metR (Sfri_0826): Homocysteine-responsive transcriptional regulator of methionine metabolism, LysR family
Operon ilvI-ilvH
  Site: ATGAAATGATTTCAA at -236 (score 4.9)
  ilvI (Sfri_1628): Acetolactate synthase large subunit (EC 2.2.1.6)
  ilvH (Sfri_1627): Acetolactate synthase small subunit (EC 2.2.1.6)
